desglucoanagalloside B
Homo sapiens, Comparative Toxicogenomics Database, MeSH C411297

Desglucoanagalloside B affects the localization of protein:
- CYCS (PMID 23954719)
